Organism: Chlamydia muridarum (strain MoPn / Nigg)

Sub-pathway: (S)-malate from fumarate
Step 1 of 1: Fumarate hydratase class II, gene fumC (TC_0244), UniProt Q9PL64, EC 4.2.1.2
  (S)-malate = fumarate + H2O [RHEA:12460]
  Location: Cytoplasm
  Evidence for the pathway: by sequence model

Sub-pathway: succinate from succinyl-CoA (ligase route)
Step 1 of 1: Succinate--CoA ligase [ADP-forming] subunit beta, gene sucC (TC_0208), UniProt Q9PL99, EC 6.2.1.5
  succinyl-CoA + ADP + phosphate => succinate + ATP + CoA [RHEA:17661]
  succinyl-CoA + GDP + phosphate => GTP + succinate + CoA [RHEA:22120]
  Cofactors: Mg(2+)
  Evidence for the pathway: by sequence model

Pathway: tricarboxylic acid cycle (carbohydrate metabolism) in Chlamydia muridarum (strain MoPn / Nigg).
